Organism: Homo sapiens
Assembly: Heterohexamer

Components:
the complex Classical and lectin pathway C3 convertase complex C4b2a-A (CPX-5675), 1 copy
the complex Complement C3b complex (CPX-973), 1 copy

All protein subunits: C2, C3, C4A
Disease: Immunodeficiency due to an early component of complement deficiency [MONDO:0015699]: a primary immunodeficiency due to a deficiency in either complement components C1q, C1r, C1s, C2 or C4 characterized by increased susceptibility to bacterial infections, particularly with encapsulated bacteria, and increased risk for autoimmune disease. Most commonly, these include systemic lupus erythematosus (SLE), SLE-like disease, Henoch-Schonlein purpura, polymyositis and arthralgia. Disease severity is variable and dependent on the complement affected.; Age-related macular degeneration [EFO:0001365]: age-related loss of vision in the central portion of the retina (macula), secondary to retinal degeneration.; Systemic lupus erythematosus [MONDO:0007915]: an autoimmune multi-organ disease typically associated with vasculopathy and autoantibody production. Most patients have antinuclear antibodies (ANA). The presence of anti-dsDNA or anti-Smith antibodies are highly-specific.; Atypical hemolytic-uremic syndrome with C3 anomaly [MONDO:0016244 & MONDO:0013043]: an autosomal dominant, atypical form of hemolytic-uremic syndrome (aHUS, a thrombotic microangiopathy) characterized by mechanical hemolytic anemia, thrombocytopenia, and renal dysfunction.; Complement component 3 (C3) deficiency [MONDO:0013417]: a rare, autosomal recessive defect of the complement classical pathway. Patients develop recurrent, severe, pyogenic infections because of ineffective opsonization of pathogens. Some patients may also develop autoimmune disorders, such as arthralgia and vasculitic rashes, lupus-like syndrome and membranoproliferative glomerulonephritis.
EC: 3.4.21.43
Evidence: biological system reconstruction evidence based on inference from background scientific knowledge used in manual assertion (ECO:0005547)
References: PMID 12878586, PMID 2387864, PMID 3495629, PMID 6906228, PMID 19302245, PMID 12440962, PMID 26489954

Complex: Classical and lectin pathway C5 convertase complex C4b2a3b-A
Complex Portal accession: CPX-6157
Also called: Classical and lectin pathway C3 convertase complex C4b2bC3b; Classical and lectin pathway C3 convertase complex C4bC2bC3b-A; Classical and lectin pathway C3 convertase complex C4b2bC3b-A; Classical and lectin pathway C3 convertase complex C4bC2bC3b; Classical and lectin pathway C3 convertase complex C4bC2aC3b

A serine-type endopeptidase complex of the classical and lectin pathway of complement activation of the innate immune system. Cleaves Complement C5 precurser (P01031) into anaphylatoxin C5a (P01031-PRO_0000005988) and Complement C5b (P01031-PRO_0000005985, P01031-PRO_0000005989). Binds to pathogen cells via its reactive thioester moiety. Acts as an opsonin and interacts with glycoproteins and carbohydrates on pathogenic or apoptotic target cell surfaces through its reactive thioester moiety. Opsonization of target cells leads to enhanced phagocytosis, lysis of target cells via membrane attack complex (CPX-6159) assembly, clearance of antibody-antigen complexes and up-regulation of the adaptive response.

Properties: Classical and lectin pathways C5 convertase is formed by the binding of the classical and lectin pathways C3 convertase to its catalytic product, C3b.

Gene Ontology: serine-type endopeptidase activity (GO:0004252); complement activation (GO:0006956); extrinsic component of plasma membrane (GO:0019897); positive regulation of immune response (GO:0050778); positive regulation of opsonization (GO:1903028)